ZCCHC14
Organism: Homo sapiens
Identifier: Q8WYQ9
Protein name: Zinc finger CCHC domain-containing protein 14

Regulation collected from pathway and interaction resources:
AR (Androgen receptor) regulates transcription of ZCCHC14 [HTRIdb; PMID 20610535]
FOXP3 (Forkhead box protein P3) regulates transcription of ZCCHC14 [HTRIdb; PMID 20554955]
Binding partners, no direction known: NFIC [HPRD, SPIKE; PMID 16189514]

Intercellular roles and location: intracellular